glycerol and glycerophosphodiester degradation

Organism: Escherichia coli K-12 MG1655
Source: EcoCyc 27.1

Identifier: PWY0-381
Pathway class: Glycerol Degradation
Sub-pathways: glycerol degradation I; glycerophosphodiester degradation
Linked pathways: glycerol -> glycerol [out] <=> glycerol [in]; sn-glycerol 3-phosphate -> sn-glycerol 3-phosphate:phosphate antiporter; glycerone phosphate -> glycolysis I (from glucose 6-phosphate)
Evidence: experimental

Summary:
Glycerol uptake in bacteria is mediated by the glycerol diffusion facilitator, an integral membrane protein catalyzing the rapid equilibration of concentration gradients of glycerol across the cytoplasmic membrane [PMID 8436953]. Intracellular glycerol is converted to glycerol-3-Phosphate (Glycerol-3-P) by the enzyme glycerol kinase that uses ATP as phosphoryl donor. Glycerol-3-P is not a substrate of the glycerol diffusion facilitator and thus remains in the cell, where it is further metabolized. As a result, the driving force for the uptake of glycerol is generated by the phosphorylation of glycerol by glycerol kinase [PMID 9162046]. 

While Glycerol-3-P can not leave the cytoplasm, it can be imported into the cell by the GlpT transporter, a member of the major facilitator superfamily, that couples the import of glycerol-3-P into the cytoplasm to the export of inorganic phosphates from the cytoplasm to the periplasm [PMID 3522583, 12893936]. 

In addition, E. coli K12 possesses two systems the salvage of glycerophosphoryl diesters, the Glp system and the Ugp system. 

In the Glp system, the glpQ gene encodes a periplasmic glycerophosphoryl diester phosphodiesterase (periplasmic GDP) which hydrolyzes deacylated phospholipids to an alcohol plus Glycerol-3-P. The Glycerol-3-P is then transported into the cell by the GlpT transporter. Periplasmic GDP is specific for the glycerophospho- moiety of the substrate, while the alcohol can be any one of several alcohols. This provides the cell with the capability of channeling a wide variety of glycerophosphodiesters into the glpQT-encoded dissimilatory system.

In the Ugp system the diesters are hydrolyzed during transport at the cytoplasmic side of the inner membrane to Glycerol-3-P plus alcohol by a cytoplasmic GDP, an enzyme encoded by the ugpQ gene. The Ugp system is induced when the cells are starved for inorganic phospate, which is generates phosphate by the system [PMID 1851953]. 

In E. coli glycerol-3-P can be further metabolized to dihydroxyacetone phosphate (DHAP) by either of two membrane-bound enzymes, depending on the growth conditions. The presumed role of this process is the salvage of glycerol and glycerol phosphates generated by the breakdown of phospholipids and triacylglycerol. Under aerobic conditions, a homodimeric aerobic glycerol-3-P dehydrogenase (encoded by the glpD gene) is produced, which can accept either oxygen or nitrate as the electron acceptor [PMID 340460]. Under anaerobic conditions, a different glycerol-3-P dehydrogenase is preferentially expressed. This tri-heteromeric protein complex, which is encoded by the glpACB opron, channels the electrons from glycerol-3-P to either fumarate or nitrate [PMID 3286606].

Steps:
[glycerophosphodiester degradation]
1. a glycerophosphodiester + H2O => an alcohol + sn-glycerol 3-phosphate + H+ (EC 3.1.4.46; GLYCPDIESTER-RXN)
   enzyme: glycerophosphoryl diester phosphodiesterase, encoded by glpQ (b2239); cofactors: Ca2+; Km glycerophosphoserine 590 µM, a glycerophosphoinositol 1000 µM, sn-glycero-3-phosphocholine 280 µM, an L-1-phosphatidyl-ethanolamine 240 µM, glycerophosphoglycerol 350 µM; evidence: experimental, PMID 2829735, 6304089
   enzyme: glycerophosphodiester phosphodiesterase, encoded by ugpQ (b3449); cofactors: Mg2+; Km sn-glycero-3-phosphocholine 2000 µM, a glycerophosphoinositol 390 µM; kcat sn-glycero-3-phosphocholine 3.2 /s, a glycerophosphoinositol 1.8 /s; evidence: experimental, PMID 18083802. Note: Mn2+ and Co2+ can also serve as the divalent cation cofactor [PMID 18083802].
2. a menaquinone + sn-glycerol 3-phosphate [in] => a menaquinol + glycerone phosphate [in] (EC 1.1.5.3; RXN-15740; location: inner membrane (sensu Gram-negative Bacteria))
   enzyme: glycerol-3-phosphate dehydrogenase, anaerobic, encoded by glpC (b2243) + glpB (b2242) + glpA (b2241); cofactors: an iron-sulfur cluster, FAD, FMN; inhibited by 5,5'-dithio-bis-2-nitrobenzoate, p-chloromercuriphenylsulfonate; Km sn-glycerol 3-phosphate 339 µM; kcat sn-glycerol 3-phosphate 33.3 /s; evidence: experimental, PMID 6792201, 7576488
3. an ubiquinone + sn-glycerol 3-phosphate [in] => an ubiquinol + glycerone phosphate [in] (EC 1.1.5.3; RXN0-5260; location: inner membrane (sensu Gram-negative Bacteria))
   enzyme: aerobic glycerol 3-phosphate dehydrogenase, encoded by glpD (b3426); cofactors: FAD; activated by small regulatory membrane protein AzuC; inhibited by glycerone phosphate (competitive), 3-phospho-D-glycerate (competitive), D-glyceraldehyde 3-phosphate (competitive), 2-phosphoglycolate (competitive), 2-phospho-D-glycerate (competitive), phosphoenolpyruvate (competitive); Km sn-glycerol 3-phosphate 11400 µM, sn-glycerol 3-phosphate 4300 µM; evidence: experimental, PMID 18296637, 4557172, 340460
   follows step 1
[glycerol degradation I]
4. glycerol + ATP => H+ + sn-glycerol 3-phosphate + ADP (EC 2.7.1.30; GLYCEROL-KIN-RXN)
   enzyme: glycerol kinase, encoded by glpK (b3926); cofactors: Mg2+; activated by ATP; inhibited by AMPPNP, sn-glycerol 3-phosphate (competitive), ADP (competitive), 5'-[p-(fluorosulphonyl)benzoyl]adenosine, AMPPNP (competitive), fructose 1,6-bisphosphate (noncompetitive), Enzyme IIAGlc (uncompetitive), glycerol, ADP (noncompetitive), fructose 1,6-bisphosphate (allosteric); Km ATP 8.4 µM, glycerol 4.9 µM, glycerol 10 µM, ATP 7.8 µM, ATP 4000 µM, glycerol 1.3 µM; evidence: experimental, PMID 5335908, 4575199, 2148683, 2826434, 5328677, 4934840, 3021201, 3036208, 9538005

Genes (7): glpQ, ugpQ, glpC, glpB, glpA, glpD, glpK
